Organism: Mus musculus
Source: miRTarBase
Content: experimentally tested microRNA to target interactions; genes are those of the organism named

Repressed targets with strong evidence (3):
- Rela (Rela proto-oncogene, NFKB subunit): Luciferase reporter assay, qRT-PCR, Western blot; PMID 28054586
- Cdkn1a (cyclin dependent kinase inhibitor 1A): Luciferase reporter assay, qRT-PCR, Western blot (site CCTCAGACCTGAATAGCACTTT, ACCGTGGGTGTCAAAGCACTTA); PMID 18978791
- Prkaa1 (protein kinase, AMP-activated, alpha 1 catalytic subunit): Luciferase reporter assay (site CAAA, AAAAU---UGCACUU); PMID 27013659

Weak evidence from HITS-CLIP, PMID 21258322 (5):
Mmab Map3k12 AY074887 Auts2 Coa5

Weak evidence from HITS-CLIP, PMID 23142080 (3):
Fam168b Fgfr1op2 Timp2

Weak evidence from HITS-CLIP, PMID 23597149 (3):
Mup7, Ppp1r3b, Mup13

Weak evidence from HITS-CLIP, PMID 25083871 (5):
- Myl6b (myosin, light polypeptide 6B)
- Tnrc6b (trinucleotide repeat containing 6b)
- Kdm2a (lysine (K)-specific demethylase 2A)
- Eif1ad (eukaryotic translation initiation factor 1A domain containing)
- Neurl1b (neuralized E3 ubiquitin protein ligase 1B)

microRNA: mmu-miR-291b-3p
